AIMP2 (aminoacyl tRNA synthetase complex-interacting multifunctional protein 2)
Signalling relations curated in SPIKE. Organism: Homo sapiens.

- Upstream: MYC activates (+) AIMP2 by transcription regulation. MYC putative target genes [Zeller 2006, PMID 17093053]
- Upstream: PRKN inhibits (-) AIMP2 by ubiquitination [Corti 2003, PMID 12783850]
- Interacts with: FHL3 (Y2H) [PMID 16189514]; TRAF6 (IP) [PMID 17353931]; CEP170P1 (Y2H) [PMID 16189514]; EPS8 (Y2H) [PMID 16189514]; LNX1 (Y2H) [PMID 16189514]; LMO3 (Y2H) [PMID 16189514]; KARS1 (Y2H) [PMID 16189514]; DARS1 (Y2H) [PMID 16189514]